Organism: Homo sapiens

Steps in order:

(1) Nef mediated disruption of CD4:Lck Complex
Equation: CD4:Lck Complex [plasma membrane] + myristoylated nef [cytosol] -> CD4:Nef Complex [plasma membrane] + LCK [cytosol]
Nef disrupts the CD4 Lck complex
Where:
  CD4:Lck Complex = complex of CD4, LCK
  myristoylated nef: with N-myristoylglycine at 1
  CD4:Nef Complex = complex of CD4, myristoylated nef
Evidence (PubMed): 2014052
Next: step 2

(2) Formation of CD4:Nef:AP-2 Complex:v-ATPase Complex
Equation: CD4:Nef Complex [plasma membrane] + AP-2 Complex [cytosol] + ATP6V1H [plasma membrane] -> CD4:Nef:AP-2 Complex:v-ATPase Complex [plasma membrane]
AP-2 is recruited to the newly formed Nef:CD4 complex
Where:
  AP-2 Complex = complex of AP2S1, Adaptor protein complex 2 (AP-2) large adaptins, AP2M1, AP2B1
  Adaptor protein complex 2 (AP-2) large adaptins = any of AP2A2(1-939), AP2A1
  CD4:Nef:AP-2 Complex:v-ATPase Complex = complex of CD4:Nef Complex, AP-2 Complex, ATP6V1H
Evidence (PubMed): 2014052
Next: step 3
Leads on, in another pathway, to: Internalization of the CD8:Nef:AP-2 Complex:v-ATPase Complex

(3) Internalization of the CD4:Nef:AP-2 Complex:v-ATPase Complex
Equation: CD4:Nef:AP-2 Complex:v-ATPase Complex [plasma membrane] -> Internalized CD4:Nef:Clathrin-Coated Pit Adapter Protein:v-ATPase [early endosome membrane]
The Nef:CD4:AP-2 complex is internalized
Where:
  Internalized CD4:Nef:Clathrin-Coated Pit Adapter Protein:v-ATPase = complex of AP-2 Complex, ATP6V1H, CD4, myristoylated nef
Evidence (PubMed): 2014052
Next: step 5
Leads on, in another pathway, to: Degradation of CD8

(4) Formation of a Nef:ARF1:CD4 complex
Equation: CD4 [plasma membrane] + Arf1 [cytosol] + myristoylated nef [cytosol] -> Arf1:Nef:endosomal CD4 [early endosome membrane]
The HIV Nef protein downregulates CD4 through sequential connection with clathrin-coated pits and the COP1 coatomer, resulting in accelerated endocytosis and lysosomal targeting. The small GTPase ARF1 controls the Nef-induced, COP-mediated late-endosomal targeting of CD4. Nef binds ARF1 directly and can recruit the GTPase onto endosomal membranes, leading to the eventual degradation of CD4 (Faure et al. 2004).
Where:
  Arf1:Nef:endosomal CD4 = complex of Arf1, CD4, myristoylated nef
Evidence (PubMed): 15202998
Next: step 5

(5) Degradation of CD4
Equation: Internalized CD4:Nef:Clathrin-Coated Pit Adapter Protein:v-ATPase [early endosome membrane] -> AP-2 Complex [cytosol] + ATP6V1H [cytosol] + myristoylated nef [cytosol]
CD4 is degraded
Evidence (PubMed): 2014052

Genes (9): AP2A1, AP2A2, AP2B1, AP2M1, AP2S1, ARF1, ATP6V1H, CD4, LCK
HIV-1 M:B_HXB2R genes: nef

Pathway: Nef Mediated CD4 Down-regulation
Reactome R-HSA-167590; GO: negative regulation of defense response to virus (GO:0050687)

Parent pathway: Nef-mediates down modulation of cell surface receptors by recruiting them to clathrin adapters

The presence of Nef accelerates endocytosis and lysosomal degradation of the transmembrane glycoprotein CD4. CD4 has its own internalization motif, though this motif is normally concealed by CD4 interaction with Lck, a tyrosine kinase. Nef is known to disrupt this interaction and then facilitate a cascade of protein interactions that ultimately result in the degradation of internalized CD4 protein. The final set of protein interactions that direct Nef to the beta-subunit of the COPI coatomers are at this time unclear.
A benefit for the virus from CD4 down-modulation is abolition of interaction between the receptor and the Env protein of the budding virus, which likely increases HIV release from infected cell as well as infectivity of viral particles.
Evidence (PubMed): 11264384, 2014052, 7831289, 8124721, 8756680